putrescine degradation II

Organisms with evidence: Escherichia coli str. K-12 substr. MG1655
Source: MetaCyc

Reaction steps:
1. putrescine + L-glutamate + ATP => H+ + γ-glutamyl-L-putrescine + ADP + phosphate (EC 6.3.1.11; RXN0-3901)
   enzyme: glutamate-putrescine ligase [Escherichia coli], encoded by puuA (b1297); cofactors: Mg2+; located in cytosol
2. γ-glutamyl-L-putrescine + H2O + oxygen => 4-(γ-L-glutamylamino)butanal + hydrogen peroxide + ammonium (EC 1.4.3.M3; RXN0-3921)
   enzyme: γ-glutamylputrescine oxidase [Escherichia coli], encoded by puuB (b1301); located in cytosol
3. 4-(γ-L-glutamylamino)butanal + NAD(P)+ + H2O => 4-(γ-L-glutamylamino)butanoate + NAD(P)H + 2 H+ (EC 1.2.1.99; RXN0-3922)
   enzyme: γ-glutamyl-γ-aminobutyraldehyde dehydrogenase [Escherichia coli], encoded by puuC (b1300); located in cytosol
4. 4-(γ-L-glutamylamino)butanoate + H2O => L-glutamate + 4-aminobutanoate (EC 3.5.1.94; RXN0-3942)
   enzyme: γ-glutamyl-γ-aminobutyrate hydrolase [Escherichia coli], encoded by puuD (b1298); located in cytosol

Genes (4): puuA, puuB, puuC, puuD

Identifier: PWY0-1221
Pathway class: Putrescine Degradation
Part of: superpathway of L-arginine, putrescine, and 4-aminobutanoate degradation; superpathway of ornithine degradation
Linked pathways: putrescine -> L-arginine degradation III (arginine decarboxylase/agmatinase pathway)
Expected taxonomic range: Bacteria
Key reactions: glutamate-putrescine ligase
